2-hydroxyestrone
organism not stated, Comparative Toxicogenomics Database, MeSH C024980

Interactions in context:
- 2-hydroxyestrone inhibits the reaction [Estradiol results in increased expression of CTSD] (PMID 10030690)
- [CYP1A1 protein results in increased hydroxylation of Estrone] which results in increased chemical synthesis of 2-hydroxyestrone (PMID 28985473)
- [[CYP1A1 protein results in increased hydroxylation of Estrone] which results in increased chemical synthesis of 2-hydroxyestrone] which results in increased abundance of 2-methoxyestrone (PMID 28985473)
